# sialic acid binding Ig-like lectin 15
KEGG ortholog K16352
Symbol: SIGLEC15

Genes in model organisms:
* Homo sapiens (human): SIGLEC15
* Rattus norvegicus (rat): Siglec15
